Candidate Homo sapiens genes, from OCR of the figure and alias matching: GAMT, KIN, ROBO1, TH, ROBO2, ASCL2, MYOG, ZIC2, ZIC3, NEUROD1

Caption: CLACs are most significantly enriched in neurological pathways, including (A) glutamate receptor signaling pathway and (B) axon guidance signaling pathway. Simplified to highlight CLAC-associated genes. (C) Genomic region containing ROBO1 and ROBO2. CLACs are highlighted with green arrows and bars. Peaks of ChIP-seq and ATAC-seq overlapping CLACs and transcription factor binding motifs (colored stars matching panel D) were displayed. (D) Enriched motifs in noncoding CLACs, which assemble binding motifs of transcription factors. (E) Enrichment of noncoding CLACs with reported epigenetic markers
Paper: A versatile pipeline to identify convergently lost ancestral conserved fragments associated with convergent evolution of vocal learning. Xiaoyi Li, et al. Brief Bioinform. 2025 Jan;26(1). PMC11586126, F4
Pathway figure: CLACs are most significantly enriched in neurological pathways, including (A) glutamate receptor signaling pathway and (B) axon guidance signaling pathway
